LYC, lycopene beta cyclase (Arabidopsis thaliana)

Lipid-related gene in the LIPID MAPS Proteome Database (LMP010582). Gene ID 820185. UniProt Q38933.

Synonyms: LYCOPENE BETA-CYCLASE; lycopene cyclase
Alternate names: lycopene beta cyclase
EC Number: 5.5.1.19
Summary: Encodes a protein with lycopene β-cyclase activity. This enzyme uses the linear, symmetrical lycopene as substrate. However, unlike the ε-cyclase which adds only one ring, the β-cyclase introduces a ring at both ends of lycopene to form the bicyclic β-carotene.
Catalytic Activity: Carotenoid psi-end group = carotenoid beta-end group.
Function: Catalyzes the double cyclization reaction which converts lycopene to beta-carotene and neurosporene to beta-zeacarotene.
Pathway: Carotenoid biosynthesis; beta-carotene biosynthesis.
Pathway: Carotenoid biosynthesis; beta-zeacarotene biosynthesis.
Similarity: Belongs to the lycopene cyclase family. {ECO:0000305}.
Subcellular Location: Plastid, chloroplast.
KEGG pathways: Biosynthesis of secondary metabolites; Carotenoid biosynthesis; Metabolic pathways
GO function: isomerase activity (IEA); oxidoreductase activity, acting on paired donors, with incorporation or reduction of molecular oxygen (IEA)
GO process: carotenoid biosynthetic process (IEA)
GO component: chloroplast (IEA)
Domains: Lycopene cyclase, beta/epsilon; Lycopene cyclase-type, FAD-binding